A compound

## Properties
- Formula: C12H15N4OS
- Exact mass: 263.0967
- Mol weight: 263.34

## Reactions
- Thiamine + Oxygen <=> Hydrogen peroxide + this compound (R00033, EC 1.1.3.23)
- this compound + Oxygen + H2O <=> Hydrogen peroxide + Thiamine acetic acid (R00072, EC 1.1.3.23)

## Pathways
- Thiamine metabolism (map00730)
- Metabolic pathways (map01100)

Name of this compound: Thiamine aldehyde
KEGG compound C05856
Also called: Thiamin aldehyde

## Cross-references
- PubChem: 8149
- NIKKAJI: J2.760.166I
